A KEGG ortholog group

Name of this ortholog: microtubule-associated tumor suppressor 1
KEGG ortholog K28604
Symbol: MTUS1

## Genes in model organisms
Homo sapiens (human): MTUS1
Rattus norvegicus (rat): Mtus1
